Organism: Homo sapiens
Source: DisGeNet, disease

Members (9):
- ABCA12, ALOX12B, ALOXE3, CYP4F22, LIPN, NIPAL4, SDR9C7, SULT2B1, TGM1

Category: Collodion Fetus